Pathway figure: Metabolic pathways involved in anticancer drug resistance
Paper: The Influence of Metabolism on Drug Response in Cancer. Esther A. Zaal, et al. Front Oncol. 2018;8:500. PMC6230982, F2
Possible Homo sapiens genes, matched automatically to the figure's text: HK2, MTOR, SOD2, PHGDH, LDHA, GCLC, GLS, BRAF, LDHB, FASN, TES

Caption: Metabolic pathways involved in anticancer drug resistance in multiple myeloma (A), lung- and ovarian cancer (B), breast cancer (C), and melanoma (D). Metabolic enzymes that are associated with drug resistance are shown in purple. Metabolic inhibitors that can be used to target drug-resistant cancers are depicted in red. 2-DG, 2-deoxyglucose; 2ME, 2-methoxyestradiol; 6-AN, 6-aminonicotinamide; ATP, adenosine triphosphate; BPTES, bis-2-(5-phenylacetamido-1,3,4-thiadiazol-2-yl)ethyl sulfide; BSO, buthionine sulphoximine; FASN, fatty acid synthase; G6PDH, glucose-6-phosphate dehydrogenase; GCLC, glutamate-cysteine ligase; GLS, glutaminase; HK2, hexokinase 2; I, complex I; II, complex II; III, complex III; IV, complex IV; LDHA, lactate dehydrogenase A; LDHB, lactate dehydrogenase B; mTOR, mammalian target of rapamycin; NQO1, NAD(P)H quinone dehydrogenase; PDH, pyruvate dehydrogenase complex; PDK1, pyruvate dehydrogenase kinase 1; PHGDH, 3-phosphoglycerate dehydrogenase; PPP, pentose phosphate pathway; R5P, ribose 5-phosphate; ROS, reactive oxygen species; SOD2, superoxide dismutase 2; SSP, serine synthesis pathway; TCA, tricarboxylic acid cycle; V, complex V; xCT, glutamate/cysteine xCT antiporter.
